Glutathione metabolism in Mus musculus (Mouse)

Class: Sulfur metabolism

Member: Glutathione hydrolase 1 proenzyme, gene Ggt1, UniProt Q60928, EC 3.4.19.13, 2.3.2.2, 3.4.19.14
  an N-terminal (5-L-glutamyl)-[peptide] + an alpha-amino acid <=> 5-L-glutamyl amino acid + an N-terminal L-alpha-aminoacyl-[peptide] [RHEA:23904]
  glutathione + H2O => L-cysteinylglycine + L-glutamate [RHEA:28807]
  an S-substituted glutathione + H2O => an S-substituted L-cysteinylglycine + L-glutamate [RHEA:59468]
  leukotriene C4 + H2O => leukotriene D4 + L-glutamate [RHEA:31563]
  (13R)-S-glutathionyl-(14S)-hydroxy-(4Z,7Z,9E,11E,16Z,19Z)-docosahexaenoate + H2O => (13R)-S-cysteinylglycyl-(14S)-hydroxy-(4Z,7Z,9E,11E,16Z,19Z)-docosahexaenoate + L-glutamate [RHEA:53512]
  Regulation: Activated by autocatalytic cleavage.
  Location: Cell membrane; Single-pass type II membrane protein
  Function: Cleaves the gamma-glutamyl bond of extracellular glutathione (gamma-Glu-Cys-Gly), glutathione conjugates (such as maresin conjugate (13R)-S-glutathionyl-(14S)-hydroxy-(4Z,7Z,9E,11E,16Z,19Z)-docosahexaenoate, MCTR1) and other gamma-glutamyl compounds (such as leukotriene C4, LTC4). The metabolism of glutathione by GGT1 releases free glutamate and the dipeptide cysteinyl-glycine, which is hydrolyzed to cysteine and glycine by dipeptidases. In the presence of high concentrations of dipeptides and some amino acids, can also catalyze a transpeptidation reaction, transferring the gamma-glutamyl moiety to an acceptor amino acid to form a new gamma-glutamyl compound. Contributes to cysteine homeostasis, glutathione homeostasis and in the conversion of the leukotriene LTC4 to LTD4 (By similarity). Indirectly regulates multiple aspects of skeletal biology (PubMed:12810527).
  Evidence for the pathway: by similarity
Member: Glutathione hydrolase 5 proenzyme, gene Ggt5, UniProt Q9Z2A9, EC 3.4.19.13, 2.3.2.2, 3.4.19.14
  glutathione + H2O => L-cysteinylglycine + L-glutamate [RHEA:28807]
  an S-substituted glutathione + H2O => an S-substituted L-cysteinylglycine + L-glutamate [RHEA:59468] PMID:11463821, PMID:12163373, PMID:30842656, PMID:9774450
  leukotriene C4 + H2O => leukotriene D4 + L-glutamate [RHEA:31563] PMID:11463821, PMID:12163373, PMID:9774450
  S-[(2E,6E,10E)-geranylgeranyl]-L-glutathione + H2O => S-[(2E,6E,10E)-geranylgeranyl]-L-cysteinylglycine + L-glutamate [RHEA:65120] PMID:30842656
  an N-terminal (5-L-glutamyl)-[peptide] + an alpha-amino acid => 5-L-glutamyl amino acid + an N-terminal L-alpha-aminoacyl-[peptide] [RHEA:23904]
  Regulation: Inhibited by serine-borate.
  Location: Membrane; Single-pass type II membrane protein
  Evidence for the pathway: by similarity
Member: Glutathione hydrolase 6, gene Ggt6, UniProt Q6PDE7, EC 3.4.19.13, 2.3.2.2
  an N-terminal (5-L-glutamyl)-[peptide] + an alpha-amino acid => 5-L-glutamyl amino acid + an N-terminal L-alpha-aminoacyl-[peptide] [RHEA:23904]
  glutathione + H2O => L-cysteinylglycine + L-glutamate [RHEA:28807]
  an S-substituted glutathione + H2O => an S-substituted L-cysteinylglycine + L-glutamate [RHEA:59468]
  Location: Membrane; Single-pass type II membrane protein
  Function: Hydrolyzes and transfers gamma-glutamyl moieties from glutathione and other gamma-glutamyl compounds to acceptors.
  Evidence for the pathway: by similarity
Member: Glutathione hydrolase 7, gene Ggt7, UniProt Q99JP7, EC 3.4.19.13, 2.3.2.2
  an N-terminal (5-L-glutamyl)-[peptide] + an alpha-amino acid => 5-L-glutamyl amino acid + an N-terminal L-alpha-aminoacyl-[peptide] [RHEA:23904]
  glutathione + H2O => L-cysteinylglycine + L-glutamate [RHEA:28807]
  an S-substituted glutathione + H2O => an S-substituted L-cysteinylglycine + L-glutamate [RHEA:59468]
  Location: Membrane; Single-pass type II membrane protein
  Function: Hydrolyzes and transfers gamma-glutamyl moieties from glutathione and other gamma-glutamyl compounds to acceptors.
  Evidence for the pathway: by similarity
Member: N-acetyltransferase 8, gene Nat8, UniProt Q9JIY7, EC 2.3.1.-, 2.3.1.80
  L-lysyl-[protein] + acetyl-CoA => N(6)-acetyl-L-lysyl-[protein] + CoA + H(+) [RHEA:45948]
  an S-substituted L-cysteine + acetyl-CoA => an N-acetyl-L-cysteine-S-conjugate + CoA + H(+) [RHEA:19213]
  Location: Endoplasmic reticulum-Golgi intermediate compartment membrane; Single-pass type II membrane protein. Endoplasmic reticulum membrane; Single-pass type II membrane protein
  Function: Endoplasmic reticulum (ER)-membrane-bound lysine N-acetyltransferase catalyzing the N6-acetylation of lysine residues in the lumen of the ER in various proteins, including PROM1 and BACE1, using acetyl-CoA as acetyl donor. Thereby, may regulate apoptosis through the acetylation and the regulation of the expression of PROM1. May also regulate amyloid beta-peptide secretion through acetylation of BACE1 and the regulation of its expression in neurons (By similarity). N(6)-lysine acetylation in the ER maintains protein homeostasis and regulates reticulophagy (PubMed:33846551). Alternatively, acetylates the free alpha-amino group of cysteine S-conjugates to form mercapturic acids. This is the final step in a major route for detoxification of a wide variety of reactive electrophiles which starts with their incorporation into glutathione S-conjugates. The glutathione S-conjugates are then further processed into cysteine S-conjugates and finally mercapturic acids which are water soluble and can be readily excreted in urine or bile (By similarity).
  Evidence for the pathway: by similarity
